A drug group

This drug group is Vocacapsaicin.
KEGG drug group DG03086

[Members]
  D11714  Vocacapsaicin (USAN)
  D11715  Vocacapsaicin hydrochloride (USAN)
